Butanoate metabolism in Zymomonas mobilis
Subsystem of Zymomonas mobilis ZM4 (BioModels BIOMD0000001088), a genome-scale metabolic model of Zymomonas mobilis. It holds 3 reactions and 4 genes.
The model assigns no subsystems; reactions are grouped by the KEGG pathway of their KEGG reaction, so a group may be only a fragment of its pathway.

reaction | equation | compartment | EC | gene rule | PMID
R00713: succinate-semialdehyde dehydrogenase [NAD(P)+] | H2O;Water + NAD+; NAD; Nicotinamide adenine dinucleotide; DPN; Diphosphopyridine nucleotide; Nadide; beta-NAD+ + Succinate semialdehyde; Succinic semialdehyde; 4-Oxobutanoate → NADH; DPNH; Reduced nicotinamide adenine dinucleotide + Succinate; Succinic acid; Butanedionic acid; Ethylenesuccinic acid + 2 H+;Hydron | cytoplasm | 1.2.1.16 | Q5NLN2 [ZMO1754] | -
R00714: succinate-semialdehyde dehydrogenase [NAD(P)+] or succinate-semialdehyde dehydrogenase (NADP+) | H2O;Water + NADP+; NADP; Nicotinamide adenine dinucleotide phosphate; beta-Nicotinamide adenine dinucleotide phosphate; TPN; Triphosphopyridine nucleotide; beta-NADP+ + Succinate semialdehyde; Succinic semialdehyde; 4-Oxobutanoate → NADPH; TPNH; Reduced nicotinamide adenine dinucleotide phosphate + Succinate; Succinic acid; Butanedionic acid; Ethylenesuccinic acid + 2 H+;Hydron | cytoplasm | 1.2.1.16, 1.2.1.79 | Q5NLN2 [ZMO1754] | -
R00226: acetolactate synthase I/M/MI large subunit AND acetolactate synthase I/III small subunit | CO2; Carbon dioxide + (S)-2-Acetolactate; (S)-2-Hydroxy-2-methyl-3-oxobutanoate; (2S)-2-Hydroxy-2-methyl-3-oxobutanoate → 2 Pyruvate; Pyruvic acid; 2-Oxopropanoate; 2-Oxopropanoic acid; Pyroracemic acid + H+;Hydron | cytoplasm | 2.2.1.6 | Q5NPP9 [ZMO0687] and Q5NNE7 [ZMO1139] and Q5NNE6 [ZMO1140] | -

Genes: Q5NLN2, Q5NPP9, Q5NNE7, Q5NNE6